# aclacinomycin-N/aclacinomycin-A oxidase
KEGG ortholog K15949
Symbol: aknOx
EC: 1.1.3.45, 1.3.3.14

Reactions catalysed:
Aclacinomycin N + Oxygen <=> Aclacinomycin A + Hydrogen peroxide (R09334)
Aclacinomycin A + Oxygen <=> Aclacinomycin Y + Hydrogen peroxide (R09335)

Pathways:
Biosynthesis of type II polyketide products (map01057)
Biosynthesis of secondary metabolites (map01110)

Functional classification:
Enzymes > 1. Oxidoreductases > 1.1  Acting on the CH-OH group of donors > 1.1.3  With oxygen as acceptor > 1.1.3.45  aclacinomycin-N oxidase
Enzymes > 1. Oxidoreductases > 1.3  Acting on the CH-CH group of donors > 1.3.3  With oxygen as acceptor > 1.3.3.14  aclacinomycin-A oxidase

References:
Alexeev I et al. Aclacinomycin oxidoreductase (AknOx) from the biosynthetic pathway of the antibiotic aclacinomycin is an unusual flavoenzyme with a dual active site. Proc Natl Acad Sci U S A 104:6170-5 (2007) doi:10.1073/pnas.0700579104
